Automatic matches of the figure's words to Homo sapiens gene names (unchecked): NGF, LRP6, LRP5, NSF, IRS1, IRS2, GULP1, PDK1, MTOR, GSK3B, SOD1

Caption: Neuronal roles of atypical protein kinases (aPKCs).(a) aPKCs mediates nerve growth factor (NGF) response. NGF-TrkA-Src pathway stimulates aPKCs-IκB kinase (IKK) binding, leading to increase of nuclear factor kappa-light-chain-enhancer of activated B cells (nuclear factor-κB)-mediated gene transcription. (b) Following N-methyl-D-aspartate (NMDA) receptors (NMDAR) stimulation, a series of induction factors upregulate postsynaptic aPKCs level. aPKCs increase the surface expression of AMPAR via N-ethylmaleimide-sensitive factor (NSF)-dependent pathway that triggers LTP. (c) aPKCs are also involved in regulation of neuron morphology. Wnt enhances Dvl-aPKC interaction to stimulate neurite outgrowth. (d) aPKCs interact with Par3 and Par6 to form the polarity complex, which is essential for establishment of neuronal polarity and axon specification. (e) Additionally, aPKCs phosphorylate Aurora A at threonine 287 and activate its kinase activity. Activated Aurora A promotes microtubule extension during neurite outgrowth. (f) aPKCs control hippocampal neurogenesis through CBP-CREB pathway. AMP-activated protein kinase (AMPK) activates aPKCs through phosphorylation of PKC ζ/ι at threonine 410/413, which phosphorylate CBP serine 436 to promote CBP-CREB binding and CREB transcriptional activity. (g–j) aPKCs are implicated in neurodegenerative diseases. (g) Insulin activates downstream aPKCs to phosphorylate GULP1 threonine 35 and reduces GULP1-APP interaction. Such phosphorylation suppresses Aβ production from APP proteolytic cleavage. (h) aPKCs is implicated in tauopathy by the phosphorylation of the tau kinase GSK-3β Ser-9 which inactivates GSK-3β. (i) Elevated aPKCs level in ALS mouse model with mutated superoxide dismutase 1 (SOD1) (G93A) may be a protective response against mutant SOD1 toxicity. (j) aPKCs protect neuronal cells against Aβ-induced apoptosis.
Paper: The roles of atypical protein kinase Cs (aPKCs) in the nervous system: targets for neuroregeneration?. Dennis Dik-Long Chau, et al. Neural Regen Res. 2020 Aug;15(8):1475-1476. PMC7059589, F2
Pathway figure: Neuronal roles of atypical protein kinases (aPKCs).(a) aPKCs mediates nerve growth factor (NGF) response
